MRPL33: pathway-derived functional interactions
Reactome functional interaction network. Organism: Homo sapiens.

MRPL33 is acted on by [catalysis, same complex, shared input] AURKAIP1, CHCHD1, DAP3, ERAL1, KGD4, MRPS10, MRPS11, MRPS12, MRPS14, MRPS15, MRPS16, MRPS17, MRPS18A, MRPS18B, MRPS18C, MRPS2, MRPS21, MRPS22, MRPS23, MRPS24, MRPS25, MRPS26, MRPS27, MRPS28, MRPS30, MRPS31, MRPS33, MRPS34, MRPS35, MRPS5, MRPS6, MRPS7, MRPS9, PTCD3.
MRPL33 is acted on by [catalysis, shared input] MTIF2, MTIF3.
MRPL33 is functionally linked, without direction, to [same complex, shared input] GFM1, GFM2, MRPL58, MRRF, MTRF1L, TUFM.
MRPL33 is functionally linked, without direction, to [same complex] GADD45GIP1, MRPL1, MRPL10, MRPL11, MRPL12, MRPL13, MRPL14, MRPL15, MRPL16, MRPL17, MRPL18, MRPL19, MRPL2, MRPL20, MRPL21, MRPL22, MRPL23, MRPL24, MRPL27, MRPL28, MRPL3, MRPL30, MRPL32, MRPL34, MRPL35, MRPL36, MRPL37, MRPL38, MRPL39, MRPL4, MRPL40, MRPL41, MRPL42, MRPL43, MRPL44, MRPL45, MRPL46, MRPL47, MRPL48, MRPL49, MRPL50, MRPL51, MRPL52, MRPL53, MRPL54, MRPL55, MRPL57, MRPL9, OXA1L.